SH2D5 (Homo sapiens): relations recorded in Comparative Toxicogenomics Database
Pathway Commons computed the links between genes from records about chemicals. Many just mean that two genes share a chemical or a treatment in the cited papers.

SH2D5 has its expression controlled by NOG [PMID 27188386].
SH2D5 is affected by 17beta-estradiol [PMID 31614463]; Arsenic [PMID 32525701]; BKM120 [PMID 36139627]; FR900359 [PMID 37730182]; N(alpha)-methyl-L-tryptophan [PMID 31054353]; Resveratrol [PMID 23557933]; Silver [PMID 26014281]; acrylamide [PMID 32763439]; aflatoxin B1 [PMID 19770486, 22100608, 27153756]; aldehyde [PMID 25014914]; all-trans-retinoic acid [PMID 23724009]; aristolochic acid A [PMID 33212167]; azathioprine [PMID 22623647]; benzo[a]pyrene [PMID 20106945, 26238291, 27901495]; beta-naphthoflavone [PMID 19737606, 32858204]; butanal [PMID 26079696]; caffeine [PMID 35688186]; crocidolite asbestos [PMID 18687144]; cyclosporin A [PMID 21632981, 25562108]; diallyl trisulfide [PMID 34995734]; dorsomorphin [PMID 27188386]; doxorubicin [PMID 30031762]; entinostat [PMID 27188386]; formaldehyde [PMID 28937961]; hydrogen peroxide [PMID 23410634].
SH2D5 is affected by menadione [PMID 23410634]; pentanal [PMID 26079696]; phenylmercury acetate [PMID 26272509, 27188386]; poly(ethylene glycol) [PMID 24888373]; propanal [PMID 26079696]; quercetin [PMID 21632981]; silicon dioxide [PMID 23806026, 25895662]; sotorasib [PMID 36139627]; sulforaphane [PMID 31838189]; sunitinib [PMID 31533062]; tert-butyl hydroperoxide [PMID 23410634]; trametinib [PMID 36139627]; tris(2-butoxyethyl) phosphate [PMID 29024780]; urethane [PMID 28818685]; valproic acid [PMID 23179753, 24383497, 25979313, 29154799].